EC 3.5.99.6: glucosamine-6-phosphate deaminase (BRENDA) (part 3 of 3)
Reaction: alpha-D-glucosamine 6-phosphate + H2O = D-fructose 6-phosphate + NH3

Protein in Staphylococcus aureus: nagB (A8YZR7) [Davies 2019]
Natural substrates and products in Staphylococcus aureus: alpha-D-glucosamine 6-phosphate + H2O -> D-fructose 6-phosphate + NH3 [Davies 2019]
Substrates and products in Staphylococcus aureus: kinetic analysis of NagB is performed using a coupled assay with phosphoglucoisomerase, glucose-6-phosphate dehydrogenase, and NADP+ [Davies 2019]
Metals and ions in Staphylococcus aureus: Zn2+ (required, the sigmoidal response with respect to Zn2+ concentration suggests cooperativity and the binding of at least two metal ions within the active site) [Davies 2019]
Inhibitors (-) in Staphylococcus aureus: alpha-D-glucosamine 6-phosphate (substrate inhibition) [Davies 2019]
Ki in Staphylococcus aureus: 3 mM for alpha-D-glucosamine 6-phosphate (pH 8.0, 20°C, recombinant enzyme) [Davies 2019]
KM in Staphylococcus aureus: 0.24 mM for alpha-D-glucosamine 6-phosphate (pH 8.0, 20°C, recombinant enzyme) [Davies 2019]
kcat in Staphylococcus aureus: 105 s-1 for alpha-D-glucosamine 6-phosphate (pH 8.0, 20°C, recombinant enzyme) [Davies 2019]
kcat/KM in Staphylococcus aureus: 437.5 mM-1 s-1 for alpha-D-glucosamine 6-phosphate (pH 8.0, 20°C, recombinant enzyme) [Davies 2019]
Function in Staphylococcus aureus: evolution (the lack of allostery as for Staphlyococcus aureus NagB has also been observed in the monomeric Staphylococcus mutans and Bacillus subtilis NagB enzymes, and supports the hypothesis that Gram-positive NagB enzymes have lost the property of allosteric regulation) [Davies 2019]
Subunits in Staphylococcus aureus: monomer or dimer (x * 28500, SDS-PAGE) [Davies 2019]; Staphylococcus aureus NagB is active without the need for allosteric activation. No rate increase is observed when N-acetylglucosamine-6-phosphate (the allosteric activator for Escherichia coli NagB) is added to the assay mixture, or when incubated with the enzyme prior to adding it to the assay [Davies 2019]
Molecular weight in Staphylococcus aureus: 28500 Da (monomeric enzyme, gel filtration) [Davies 2019]; 57000 Da (dimeric enzyme, gel filtration) [Davies 2019]
pH optimum in Staphylococcus aureus: 8 (assay at) [Davies 2019]
Temperature optimum in Staphylococcus aureus: 20 °C (assay at) [Davies 2019]
Cloning in Staphylococcus aureus: gene nagB, coexpression with gene nagA in Escherichia coli strain BL21(DE3), subcloning in Escherichia coli strain strain XL-1 Blue [Davies 2019]
Purification in Staphylococcus aureus: recombinant enzyme NagB from Escherichia coli strain BL21(DE3) by anion exchange chromatography, hydrophobic interaction chromatography, and gel filtration, to near homogeneity [Davies 2019]
Names used in Staphylococcus aureus: NagB [Davies 2019]

Protein in Musca domestica: studied in [Friedman 1975]
Substrates and products in Musca domestica: D-glucosamine 6-phosphate + H2O <=> D-fructose 6-phosphate + NH3 [Friedman 1975]
Metals and ions in Musca domestica: arsenate (activates) [Friedman 1975]
Activators (+) in Musca domestica: 2-deoxyglucose 6-phosphate (activates) [Friedman 1975]; 6-phosphogluconate (activates) [Friedman 1975]; D-glucose 6-phosphate (activates) [Friedman 1975]; D-mannose 6-phosphate [Friedman 1975]; N-acetylglucosamine 6-phosphate (activates) [Friedman 1975]
Inhibitors (-) in Musca domestica: phosphate (slight inhibition) [Friedman 1975]
KM in Musca domestica: 4.2 mM for NH4+ (pH 8.5, 37°C, in presence of glucose 6-phosphate) [Friedman 1975]; 4.8 mM for D-fructose 6-phosphate (pH 8.5, 37°C, in presence of 10 mM glucose 6-phosphate) [Friedman 1975]; 17 mM for D-glucosamine 6-phosphate (pH 8.5, 37°C, in absence of activators, or in presence of glucose 6-phosphate) [Friedman 1975]; 36 mM for D-fructose 6-phosphate (pH 8.5, 37°C, in absence of activators) [Friedman 1975]
Source tissue in Musca domestica: pupa [Friedman 1975]
Molecular weight in Musca domestica: 154000 Da (sucrose density gradient centrifugation) [Friedman 1975]
pH optimum in Musca domestica: 7.1-7.3 (in absence of activators) [Friedman 1975]; 8.2-8.4 (in presence of phosphate and D-glucose 6-phosphate) [Friedman 1975]

Protein in Thermococcus kodakarensis: studied in [Tanaka 2005]
Substrates and products in Thermococcus kodakarensis: D-fructose 6-phosphate + NH3 <=> D-glucosamine 6-phosphate + H2O (deamination reaction is preferred over amination/isomerization) [Tanaka 2005]; D-glucosamine 6-phosphate + H2O <=> D-fructose 6-phosphate + NH3 (deamination reaction is preferred over amination/isomerization) [Tanaka 2005]
KM in Thermococcus kodakarensis: no homotropic allosteric properties [Tanaka 2005]; 0.339 mM for D-glucosamine 6-phosphate (pH 7.3, 60°C) [Tanaka 2005]; 1.1 mM for D-fructose 6-phosphate (pH 7.3, 60°C) [Tanaka 2005]; 17 mM for NH3 (pH 7.3, 60°C) [Tanaka 2005]
kcat in Thermococcus kodakarensis: 39.6 s-1 for NH3 (pH 7.3, 60°C) [Tanaka 2005]; 44.2 s-1 for D-fructose 6-phosphate (pH 7.3, 60°C) [Tanaka 2005]; 97.5 s-1 for D-glucosamine 6-phosphate (pH 7.3, 60°C) [Tanaka 2005]
Subunits in Thermococcus kodakarensis: dimer (2 * 37300, SDS-PAGE) [Tanaka 2005]
Molecular weight in Thermococcus kodakarensis: 37300 Da (2 * 37300, SDS-PAGE) [Tanaka 2005]; 71800 Da (gel filtration) [Tanaka 2005]
pH optimum in Thermococcus kodakarensis: 8-8.5 (both amination and deamination reaction) [Tanaka 2005]
Temperature optimum in Thermococcus kodakarensis: 95-100 °C [Tanaka 2005]
Thermal stability in Thermococcus kodakarensis: 80 °C (half-life 103 min) [Tanaka 2005]; 90 °C (half-life 19 min) [Tanaka 2005]

Protein in Bos taurus: studied in [Lara-Lemus 1998]
Substrates and products in Bos taurus: D-glucosamine 6-phosphate + H2O <=> D-fructose 6-phosphate + NH3 [Lara-Lemus 1998]
Activators (+) in Bos taurus: N-acetylglucosamine 6-phosphate (activates enzyme by increasing its kcat without any change in the Km values for D-glucosamine 6-phosphate) [Lara-Lemus 1998]
Inhibitors (-) in Bos taurus: 2-deoxy-2-amino-D-glucitol 6-phosphate [Lara-Lemus 1998]
Ki in Bos taurus: 0.0041 mM for 2-deoxy-2-amino D-glucitol 6-phosphate (pH 7.7, 30°C) [Lara-Lemus 1998]
KM in Bos taurus: 0.65 mM for D-glucosamine 6-phosphate (pH 8.0, 30°C) [Lara-Lemus 1998]; 3.7 mM for NH4+ (pH 7.5, 30°C) [Lara-Lemus 1998]; 5.9 mM for D-fructose 6-phosphate (pH 7.5, 30°C) [Lara-Lemus 1998]
kcat in Bos taurus: 0.37 s-1 for D-glucosamine 6-phosphate (pH 8.0, 30°C) [Lara-Lemus 1998]; 5.8 s-1 for D-fructose 6-phosphate (pH 7.5, 30°C) [Lara-Lemus 1998]; 61.6 s-1 for D-glucosamine 6-phosphate (pH 8.0, 30°C, in presence of N-acetylglucosamine 6-phosphate) [Lara-Lemus 1998]
Source tissue in Bos taurus: kidney (cortex) [Lara-Lemus 1998]
Subunits in Bos taurus: monomer (1 * 32500, SDS-PAGE) [Lara-Lemus 1998]
Molecular weight in Bos taurus: 32500 Da (1 * 32500, SDS-PAGE) [Lara-Lemus 1998]; 210000 Da (gel filtration) [Lara-Lemus 1998]
pI in Bos taurus: 5.9 (electrofocusing on polyacrylamide gels) [Lara-Lemus 1998]

Protein in Aspergillus niger: studied in [Solar 2008]
Natural substrates and products in Aspergillus niger: glucosamine 6-phosphate + H2O <=> fructose 6-phosphate + NH3 (the main enzyme in Aspergillus niger cells responsible for rapid glucosamine accumulation during the early stages of growth in a high-citric-acid-yielding medium, the enzyme must compete with 6-phosphofructo-1-kinase for the common substrate fructose 6-phosphate in Aspergillus niger cells, role of glucosamine in the pathway regulation, overview) [Solar 2008]
Substrates and products in Aspergillus niger: glucosamine 6-phosphate + H2O <=> fructose 6-phosphate + NH3 [Solar 2008]
Metals and ions in Aspergillus niger: the enzyme is not affected by ammonium ions at 5-20 mM [Solar 2008]
Activators (+) in Aspergillus niger: N-acetylglucosamine 6-phosphate (activator of the enzyme in amination direction, leads to about 30% increased activity at 0.07-0.14 mM, overview) [Solar 2008]
KM in Aspergillus niger: 1.7 mM for fructose 6-phosphate (amination reaction, pH 8.0, 30°C) [Solar 2008]; 5 mM for glucosamine 6-phosphate (deamination reaction, pH 8.0, 30°C) [Solar 2008]
Specific activity in Aspergillus niger: 0.036 µmol/min/mg (initial culture, cell homogenate) [Solar 2008]
Source tissue in Aspergillus niger: mycelium [Solar 2008]
pH optimum in Aspergillus niger: 8.3 [Solar 2008]
pH range in Aspergillus niger: 6.8-8.3 (70% of maximal activity at pH 6.8, maximal activity at pH 8.3) [Solar 2008]
Temperature optimum in Aspergillus niger: 30 °C (assay at) [Solar 2008]
Purification in Aspergillus niger: native enzyme by ammonium sulfate fractionation, anion exchange chromatography, and affinity chromatography on a N-aminohexyl-glucosamine-6-phosphate resin folowed by dialysis and ultrafiltration [Solar 2008]
Names used in Aspergillus niger: GlcN6P deaminase [Solar 2008]; glucosamine-6-phosphate isomerase [Solar 2008]

Protein in Candida albicans: studied in [Das 1982, Wendland 2009]
Natural substrates and products in Candida albicans: D-glucosamine 6-phosphate + H2O -> D-fructose 6-phosphate + NH3 [Wendland 2009]
Substrates and products in Candida albicans: D-glucosamine 6-phosphate + H2O -> D-fructose 6-phosphate + NH3 [Das 1982]
Inhibitors (-) in Candida albicans: fluorescamine [Das 1982]; PCMB [Das 1982]
KM in Candida albicans: 0.1 mM for D-glucosamine 6-phosphate (pH 7.5, 37°C) [Das 1982]
Subunits in Candida albicans: monomer (1 * 17500, SDS-PAGE) [Das 1982]
Molecular weight in Candida albicans: 17500 Da (gel filtration) [Das 1982]
pH optimum in Candida albicans: 6.5-8 [Das 1982]
Stability in Candida albicans: protease-sensitive. Incubation with 0.3 mg/ml protease type V or 0.3 mg/ml trypsin inactivates completely [Das 1982]; stable to dialysis [Das 1982]
Storage in Candida albicans: 0°C, stable for at least 2 weeks [Das 1982]
Cloning in Candida albicans: expressed in Saccharomyces cerevisiae strain BY [Wendland 2009]
Names used in Candida albicans: NAG1 [Wendland 2009]

Protein in Mus musculus: studied in [Arreola 2003, Montag 1999]
Natural substrates and products in Mus musculus: enzyme in spermatozoa may play a role during the acrosome reaction [Montag 1999]
Substrates and products in Mus musculus: D-glucosamine 6-phosphate + H2O <=> D-fructose 6-phosphate + NH3 [Arreola 2003]; D-glucosamine 6-phosphate + H2O -> D-fructose 6-phosphate + NH3 [Montag 1999]
Source tissue in Mus musculus: brain [Montag 1999]; liver [Montag 1999]; lung [Montag 1999]; muscle [Montag 1999]; ovary [Montag 1999]; spermatocyte [Montag 1999]; testis [Montag 1999]
Subunits in Mus musculus: x * 33000, SDS-PAGE [Montag 1999]
Molecular weight in Mus musculus: 33000 Da (x * 33000, SDS-PAGE) [Montag 1999]
Cloning in Mus musculus: two enzyme genes GNP1 and GNP2 in the completely sequenced genomes [Arreola 2003]

Protein in Sus scrofa: hog [Comb 1958]
Substrates and products in Sus scrofa: D-glucosamine 6-phosphate + H2O <=> D-fructose 6-phosphate + NH3 [Comb 1958]
Activators (+) in Sus scrofa: N-Acetylgalactosamine 6-phosphate (activates) [Comb 1958]; N-acetylglucosamine 6-phosphate (activates) [Comb 1958]
KM in Sus scrofa: 0.66 mM for D-glucosamine 6-phosphate (pH 7.9, 37°C, activated by N-acetylglucosamine 6-phosphate) [Comb 1958]; 14 mM for D-glucosamine 6-phosphate (pH 7.8, 37°C, without activator) [Comb 1958]
Specific activity in Sus scrofa: 52 µmol/min/mg [Comb 1958]
Source tissue in Sus scrofa: kidney [Comb 1958]
pH optimum in Sus scrofa: 7-8.2 [Comb 1958]; 7.5 (enzyme activated by N-acetylgalactosamine 6-phosphate) [Comb 1958]; 8.8 (enzyme activated by N-acetylglucosamine 6-phosphate) [Comb 1958]

Protein in Oryctolagus cuniculus: studied in [Tesoriere 1970]
Substrates and products in Oryctolagus cuniculus: D-glucosamine 6-phosphate + H2O -> D-fructose 6-phosphate + NH3 [Tesoriere 1970]
KM in Oryctolagus cuniculus: 0.25 mM for D-glucosamine 6-phosphate (pH 8.2, 37°C, in presence of N-acetylglucosamine 6-phosphate and Mn2+) [Tesoriere 1970]; 1.1 mM for D-glucosamine 6-phosphate (pH 8.2, 37°C, without activator) [Tesoriere 1970]; 5.5 mM for D-fructose 6-phosphate (pH 8.2, 37°C, in presence of N-acetylglucosamine 6-phosphate) [Tesoriere 1970]; 33 mM for D-fructose 6-phosphate (pH 8.2, 37°C, in absence of activator) [Tesoriere 1970]; 43 mM for NH4+ (pH 8.2, 37°C, in presence of N-acetylglucosamine 6-phosphate) [Tesoriere 1970]; 300 mM for NH4+ (pH 8.2, 37°C, without activator) [Tesoriere 1970]
Source tissue in Oryctolagus cuniculus: erythrocyte [Tesoriere 1970]
pH optimum in Oryctolagus cuniculus: 7.8-8.2 [Tesoriere 1970]

Protein in Drosophila virilis: studied in [Enghofer 1978]
Substrates and products in Drosophila virilis: D-glucosamine 6-phosphate + H2O <=> D-fructose 6-phosphate + NH3 [Enghofer 1978]
Activators (+) in Drosophila virilis: D-glucose 6-phosphate (activates) [Enghofer 1978]
KM in Drosophila virilis: 6 mM for D-fructose 6-phosphate (pH 6.8, 39°C) [Enghofer 1978]; 7.4 mM for NH4+ (pH 6.82, 39°C) [Enghofer 1978]
Source tissue in Drosophila virilis: salivary gland [Enghofer 1978]
pH optimum in Drosophila virilis: 6.6 (in absence of activator) [Enghofer 1978]; 7.4 (in presence of D-glucose 6-phosphate) [Enghofer 1978]
pH range in Drosophila virilis: 6.2-8 (pH 6.2: about 25% of maximal activity, pH 8.0: about 55% of maximal activity, in presence of glucose 6-phosphate) [Enghofer 1978]

Protein in Rattus norvegicus: studied in [Kikuchi 1979]
Substrates and products in Rattus norvegicus: D-glucosamine 6-phosphate + H2O -> D-fructose 6-phosphate + NH3 [Kikuchi 1979]
Inhibitors (-) in Rattus norvegicus: PCMB (protection by 0.3 mM glucosamine 6-phosphate, no protection by 0.3 mM N-acetylglucosamine 6-phosphate) [Kikuchi 1979]
Source tissue in Rattus norvegicus: kidney [Kikuchi 1979]
Thermal stability in Rattus norvegicus: 60 °C (10 min, in presence of 1.7 mM glucosamine 6-phosphate or N-acetylglucosamine 6-phosphate, 7% loss of activity) [Kikuchi 1979]; 60 °C (90% loss of activity within 1 min without stabilizer, stable for 1 min in presence of 0.6 mM glucosamine 6-phosphate or N-acetylglucosamine 6-phosphate) [Kikuchi 1979]; 65 °C (complete loss of activity) [Kikuchi 1979]
Stability in Rattus norvegicus: D-glucosamine 6-phosphate and N-acetylglucosamine 6-phosphate stabilize against heat inactivation at 60°C, and protect the enzyme from tryptic digestion [Kikuchi 1979]
Storage in Rattus norvegicus: -70°C, stable for 70 days [Kikuchi 1979]

Protein in Streptococcus mutans: gene smu.636 [Hu 2007]
Natural substrates and products in Streptococcus mutans: glucosamine 6-phosphate + H2O -> fructose 6-phosphate + NH3 [Hu 2007]
Subunits in Streptococcus mutans: x * 25500, recombinant His-tagged enzyme, SDS-PAGE [Hu 2007]
Molecular weight in Streptococcus mutans: 25500 Da (x * 25500, recombinant His-tagged enzyme, SDS-PAGE) [Hu 2007]
Crystal structure in Streptococcus mutans: purified recombinant His-tagged enzyme, the protein solution contains 10 mg/ml protein in 20 mM Tris-HCl, 150 mM NaCl, pH 7.5, mixing of 0.001 ml of protein and 0.001 ml of reservoir solution, and equilibration against 0.5 ml of reservoir solution, hanging drop vapour diffusion method, X-ray diffraction structure determination and anaylsis at 2.4 A resolution [Hu 2007]
Cloning in Streptococcus mutans: gene smu.636, cloning from genomic DNA, expression as His-tagged enzyme in Escherichia coli strain BL21(DE3) [Hu 2007]
Purification in Streptococcus mutans: recombinant His-tagged enzyme from Escherichia coli strain BL21(DE3) to homogeneity in two steps by nickel affinity chromatography and gel filtration [Hu 2007]
Names used in Streptococcus mutans: NagB [Hu 2007]; SMU.636 protein [Hu 2007]

Protein in Leishmania major: studied in [Naderer 2010]
Function in Leishmania major: malfunction (mutant parasites lacking GND are unable to grow in medium containing amino sugars as sole carbohydrate source and rapidly loose viability, concomitant with the hyper-accumulation of hexosamine-phosphates. Expression of native GND, but not a cytosolic form of GND, in DELTAgnd parasites restored hexosamine-dependent growth, indicating that toxicity is due to depletion of glycosomal pools of ATP. Promastigote and amastigote stages of the DELTAgnd mutant are unable to replicate within macrophages and were either completely cleared or exhibited reduced lesion development in highly susceptible Balb/c mice) [Naderer 2010]
Source tissue in Leishmania major: amastigote [Naderer 2010]; promastigote [Naderer 2010]
Variants in Leishmania major: generation of enzyme-deficient DELTAgnd mutants, phenotype, detailed overview [Naderer 2010]
Cloning in Leishmania major: expression of native GND, but not a cytosolic form of GND, in DELTAgnd parasites restores hexosamine-dependent growth. Targeted expression of glucosamine-6-phosphate deaminase, GND, in glycosomes via a canonical C-terminal targeting signal when expressed as a GFP fusion protein [Naderer 2010]
Names used in Leishmania major: gnd [Naderer 2010]

Protein in Proteus vulgaris: studied in [Nakada 1966]
Substrates and products in Proteus vulgaris: D-glucosamine 6-phosphate + H2O => D-fructose 6-phosphate + NH3 (no indication of reversibility is noted) [Nakada 1966]
Activators (+) in Proteus vulgaris: N-acetylglucosamine 6-phosphate (activates in both directions) [Nakada 1966]
KM in Proteus vulgaris: 12.5 mM for D-glucosamine 6-phosphate (pH 7.2) [Nakada 1966]
pH optimum in Proteus vulgaris: 7.2 [Nakada 1966]

Protein in Evernia prunastri: studied in [Rapsch 1983]
Substrates and products in Evernia prunastri: D-glucosamine 6-phosphate + H2O -> D-fructose 6-phosphate + NH3 [Rapsch 1983]
Source tissue in Evernia prunastri: thallus [Rapsch 1983]

Protein in Aspergillus niger A158: studied in [Solar 2008]
Natural substrates and products in Aspergillus niger A158: glucosamine 6-phosphate + H2O <=> fructose 6-phosphate + NH3 (the main enzyme in Aspergillus niger cells responsible for rapid glucosamine accumulation during the early stages of growth in a high-citric-acid-yielding medium, the enzyme must compete with 6-phosphofructo-1-kinase for the common substrate fructose 6-phosphate in Aspergillus niger cells, role of glucosamine in the pathway regulation, overview) [Solar 2008]
Substrates and products in Aspergillus niger A158: glucosamine 6-phosphate + H2O <=> fructose 6-phosphate + NH3 [Solar 2008]

Protein in Staphylococcus aureus TCH1516 / Staphylococcus aureus USA300: nagB (A8YZR7) [Davies 2019]
Natural substrates and products in Staphylococcus aureus TCH1516 / Staphylococcus aureus USA300: alpha-D-glucosamine 6-phosphate + H2O -> D-fructose 6-phosphate + NH3 [Davies 2019]
Substrates and products in Staphylococcus aureus TCH1516 / Staphylococcus aureus USA300: kinetic analysis of NagB is performed using a coupled assay with phosphoglucoisomerase, glucose-6-phosphate dehydrogenase, and NADP+ [Davies 2019]

Protein in Sarcophaga bullata: studied in [Friedman 1975]
Substrates and products in Sarcophaga bullata: D-glucosamine 6-phosphate + H2O -> D-fructose 6-phosphate + NH3 [Friedman 1975]

Protein in Streptococcus mutans UA159: gene smu.636 [Hu 2007]
Natural substrates and products in Streptococcus mutans UA159: glucosamine 6-phosphate + H2O -> fructose 6-phosphate + NH3 [Hu 2007]

Protein in Candida albicans BWP17: studied in [Wendland 2009]
Natural substrates and products in Candida albicans BWP17: D-glucosamine 6-phosphate + H2O -> D-fructose 6-phosphate + NH3 [Wendland 2009]

Protein in Bacillus subtilis 168: nagB (O35000) [Alvarez-Anorve 2016]
Natural substrates and products in Bacillus subtilis 168: alpha-D-glucosamine 6-phosphate + H2O -> D-fructose 6-phosphate + NH3 [Alvarez-Anorve 2016]

References:
[Comb 1958] Comb, D.G.; Roseman, S. Glucosamine metabolism. IV. Glucosamine-6-phosphate deaminase (1958), J. Biol. Chem., 232, 807-827.
[Nakada 1966] Nakada, H.I. Phosphoglucosamine isomerase from Proteus vulgaris (1966), Methods Enzymol., 9, 575-579.
[Tesoriere 1970] Tesoriere, G.; Vento, R.; Magistro, D.; Dones, F. Glucosamine 6-phosphate deaminase from rabbit erythrocytes (1970), Ital. J. Biochem., 19, 139-154.
[Friedman 1975] Friedman, S.; Benson, R.L. Glucosaminephosphate isomerase from house flies (1975), Methods Enzymol., 41B, 400-407.
[Enghofer 1978] Enghofer, E.; Kress, H.; Linzen, B. Glucosamine metabolism in Drosophila salivary glands. Separation of metabolites and some characteristics of three enzymes involved (1978), Biochim. Biophys. Acta, 544, 245-261.
[Kikuchi 1979] Kikuchi, K.; Kikuchi, H. Stabilization and purification of glucosamine 6-phosphate isomerase from rat kidney (1979), Sci. Rep. Res. Inst. Tohoku Univ. Med., 26, 92-98.
[Das 1982] Das, M.; Datta, A. Purification and some properties of inducible glucosamine-6-phosphate deaminase from Candida albicans (1982), Biochem. Int., 5, 735-741.
[Rapsch 1983] Rapsch, S.; Cifuentes, B. Glucosamine 6-P isomerase of Erwinia prunastri (L.) Ach. (1983), Cryptogam Bryol. Lichenol., 4, 161-167.
[Lara-Lemus 1998] Lara-Lemus, R.; Calcagno, M.L. Glucosamine-6-phosphate deaminase from beef kidney is an allosteric system of the V-type (1998), Biochim. Biophys. Acta, 1388, 1-9.
[Arreola 2003] Arreola, R.; Valderrama, B.; Morante, M.L.; Horjales, E. Two mammalian glucosamine-6-phosphate deaminases: a structural and genetic study (2003), FEBS Lett., 551, 63-70.
[Montag 1999] Montag, M.; van der Ven, K.; Dorbecker, C.; van der Ven, H. Characterization of testicular mouse glucosamine 6-phosphate deaminase (GNPDA) (1999), FEBS Lett., 458, 141-144.
[Tanaka 2005] Tanaka, T.; Takahashi, F.; Fukui, T.; Fujiwara, S.; Atomi, H.; Imanaka, T. Characterization of a novel glucosamine-6-phosphate deaminase from a hyperthermophilic archaeon (2005), J. Bacteriol., 187, 7038-7044.
[Hu 2007] Hu, G.; Li, L.; Li, D.; Liu, C.; Wei, S.; Liang, Y.; Su, X. Protein preparation and preliminary x-ray crystallographic analysis of a putative glucosamine 6-phosphate deaminase from Streptococcus mutans (2007), Acta Crystallogr. Sect. F, F63, 809-811.
[Solar 2008] Solar, T.; Tursic, J.; Legisa, M. The role of glucosamine-6-phosphate deaminase at the early stages of Aspergillus niger growth in a high-citric-acid-yielding medium (2008), Appl. Microbiol. Biotechnol., 78, 613-619.
[Wendland 2009] Wendland, J.; Schaub, Y.; Walther, A. N-Acetylglucosamine utilization by Saccharomyces cerevisiae based on expression of Candida albicans NAG genes (2009), Appl. Environ. Microbiol., 75, 5840-5845.
[Naderer 2010] Naderer, T.; Heng, J.; McConville, M. Evidence that intracellular stages of Leishmania major utilize amino sugars as a major carbon source (2010), PLoS Pathog., 6, e1001245.
[Davies 2019] Davies, J.S.; Coombes, D.; Horne, C.R.; Pearce, F.G.; Friemann, R.; North, R.A.; Dobson, R.C.J. Functional and solution structure studies of amino sugar deacetylase and deaminase enzymes from Staphylococcus aureus (2019), FEBS Lett., 593, 52-66 .
[Alvarez-Anorve 2016] Alvarez-Anorve, L.I.; Gaugue, I.; Link, H.; Marcos-Viquez, J.; Diaz-Jimenez, D.M.; Zonszein, S.; Bustos-Jaimes, I.; Schmitz-Afonso, I.; Calcagno, M.L.; Plumbridge, J. Allosteric activation of Escherichia coli glucosamine-6-phosphate deaminase (NagB) in vivo justified by intracellular amino sugar metabolite concentrations (2016), J. Bacteriol., 198, 1610-1620 .